MS4A7 (Homo sapiens): relations recorded in Comparative Toxicogenomics Database
Pathway Commons computed the links between genes from records about chemicals. Many just mean that two genes share a chemical or a treatment in the cited papers.

MS4A7 is affected by (-)-demecolcine [PMID 23649840]; 1-chloro-2,4-dinitrobenzene [PMID 17374397]; 3-methylcholanthrene [PMID 20348232]; CGP 52608 [PMID 28238834]; aflatoxin B1 [PMID 27153756]; benzo[a]pyrene [PMID 20064835, 27901495]; calcitriol [PMID 26485663]; ethyl methanesulfonate [PMID 23649840]; eugenol [PMID 17374397]; methyl methanesulfonate [PMID 23649840]; microcystin-LR [PMID 29518473]; nickel atom [PMID 23195993, 24768652, 25583101]; nickel sulfate [PMID 16780908, 17374397]; pioglitazone [PMID 30031879]; propanal [PMID 26079696].
MS4A7 is in a complex with AHR; RORA.